Organism: Pelotomaculum thermopropionicum (strain DSM 13744 / JCM 10971 / SI)

Sub-pathway: AMP from adenine
Step 1 of 1: Adenine phosphoribosyltransferase, gene apt (PTH_1044), UniProt A5D3H8, EC 2.4.2.7
  AMP + diphosphate = 5-phospho-alpha-D-ribose 1-diphosphate + adenine [RHEA:16609]
  Location: Cytoplasm
  Evidence for the pathway: by sequence model

Pathway: AMP biosynthesis via salvage pathway (purine metabolism) in Pelotomaculum thermopropionicum (strain DSM 13744 / JCM 10971 / SI).
